Relations of Homo sapiens ANKRD13D in Comparative Toxicogenomics Database, through Pathway Commons
Gene-to-gene relations here were derived automatically, often by joining two papers through a shared chemical. They need not mean that one gene acts on the other.

ANKRD13D has its expression controlled by PPARA [PMID 19710929].
ANKRD13D is affected by 2-methylcholine [PMID 21179406]; CGP 52608 [PMID 28238834]; FR900359 [PMID 37730182]; N(alpha)-methyl-L-tryptophan [PMID 31054353]; S-(1,2-dichlorovinyl)-L-cysteine [PMID 35811015]; aristolochic acid A [PMID 33212167]; coumarin [PMID 35688186]; cyclosporin A [PMID 25562108]; doxorubicin [PMID 29803840]; lipopolysaccharide [PMID 35811015]; ozone [PMID 35430440]; pirinixic acid [PMID 19710929]; valproic acid [PMID 29154799].
ANKRD13D is in a complex with RORA.